A KEGG ortholog group

## Reactions catalysed
  Deacetylcephalosporin C + Carbamoyl phosphate <=> O-Carbamoyl-deacetylcephalosporin C + Orthophosphate (R05230)

## Pathways
  Penicillin and cephalosporin biosynthesis (map00311)
  Metabolic pathways (map01100)
  Biosynthesis of secondary metabolites (map01110)

## Modules
  Cephamycin C biosynthesis, aminoadipate + cycteine + valine => cephamycin C (M00673)

## Functional classification
  KEGG Orthology (KO) > Brite Hierarchies > Protein families: metabolism > Polyketide biosynthesis proteins
  Enzymes > 2. Transferases > 2.1  Transferring one-carbon groups > 2.1.3  Carboxy- and carbamoyltransferases > 2.1.3.7  3-hydroxymethylcephem carbamoyltransferase
  Polyketide biosynthesis proteins > Nonribosomal peptide tailoring proteins > Others

The ortholog described above: hydroxymethyl cephem carbamoyltransferase
KEGG ortholog K04128
Symbol: cmcH
EC: 2.1.3.7

## Cross-references
  GO: 0047155

## References
  Coque JJ et al. Characterization of the cmcH genes of Nocardia lactamdurans and Streptomyces clavuligerus encoding a functional 3'-hydroxymethylcephem O-carbamoyltransferase  for cephamycin biosynthesis. Gene 162:21-7 (1995) PMID:7557411
  Alexander DC and Jensen SE. Investigation of the Streptomyces clavuligerus cephamycin C gene cluster and its regulation by the CcaR protein. J Bacteriol 180:4068-79 (1998) PMID:9696752
